Dimethylallyl diphosphate biosynthesis in Buchnera aphidicola subsp. Acyrthosiphon pisum (strain APS) (Acyrthosiphon pisum symbiotic bacterium)

Class: Isoprenoid biosynthesis

Sub-pathway: dimethylallyl diphosphate from (2E)-4-hydroxy-3-methylbutenyl diphosphate
Step 1 of 1: 4-hydroxy-3-methylbut-2-enyl diphosphate reductase, gene ispH (BU147), UniProt P57247, EC 1.17.7.4
  isopentenyl diphosphate + 2 oxidized [2Fe-2S]-[ferredoxin] + H2O = (2E)-4-hydroxy-3-methylbut-2-enyl diphosphate + 2 reduced [2Fe-2S]-[ferredoxin] + 2 H(+) [RHEA:24488]
  dimethylallyl diphosphate + 2 oxidized [2Fe-2S]-[ferredoxin] + H2O = (2E)-4-hydroxy-3-methylbut-2-enyl diphosphate + 2 reduced [2Fe-2S]-[ferredoxin] + 2 H(+) [RHEA:24825]
  Cofactors: [4Fe-4S] cluster
  Evidence for the pathway: by sequence model
